Type: protein
Organism: Homo sapiens

Targets:
- [this protein] is a component of Endoplasmic reticulum membrane complex, EMC8 variant (complex). PMID 32439656
- [this protein] is a component of Endoplasmic reticulum membrane complex- EMC9 variant (complex). PMID 32439656

Regulator: EMC2
Identifier: Q15006
Protein name: ER membrane protein complex subunit 2